Vegetative structure development

Organism: Oryza sativa
Source: Plant Reactome R-OSA-9031670; GO: developmental vegetative growth (GO:0080186)

Parent pathway: Growth and developmental processes
Sub-pathways:
- Regulation of leaf development
- Root structure development

Participating genes (sub-pathways included) (161): 4CL4, ADL1, ARF1, ARF11, ARF12, ARF13, ARF14, ARF15, ARF16, ARF17, ARF18, ARF19, ARF2, ARF22, ARF23, ARF24, ARF3, ARF4, ARF7, ARF9, B3XYC4, CDKB2, CINV1, CRL1, CSLD1, CSLD4, CYP78A11, DL, EL5.1, EXPA17, FH1, FSM, GATB, GIF1, GLU3, GNA1, IAA11, IAA13, IAA6, LOC107275668, LOC107275894, LOC107275987, LOC107276048, LOC107276154, LOC4324465, LOC4324983, LOC4327533, LOC4330130, LOC4332058, LOC4332923, LOC4334010, LOC4336518, LOC4336777, LOC4337884, LOC4338861, LOC4340580, LOC4341718, LOC4341736, LOC4342175, LOC4342187, LOC4343299, LOC4344049, LOC4346016, LOC4346292, LOC4346973, LOC4348574, LOC4349074, LOC4349716, LOC4351432, LOC4352818, LOC_OS05G35290, LOC_OS07G09220.1, LOC_Os01g13520, LOC_Os01g49390, LOC_Os03g10770, LOC_Os08g33300, LOC_Os09g23820, LOC_Os11g41640, MADS16, MPK1, MPK5, NAL1, OJ1047_C01.22, OST48, Os01g0111500, Os01g0252900, Os01g0797600, Os01g0802700, Os01g0825000, Os01g0856500, Os01g0898300, Os01g0921200, Os01g0965400, Os02g0121300, Os02g0710300, Os02g0743400, Os02g0787300, Os03T0368300, Os03g0358900, Os03g0810100, Os04T0583600, Os05g0150500, Os05g0160300, Os05g0551700, Os06g0181700, Os06g0191300, Os06g0232300, Os06g0496400, Os07T0104500, Os07T0638600, Os07g0102300, Os07g0211700, Os07g0497100, Os08g0154600, Os08g0556900, Os10g0122600, Os11g0137000, Os12g0589000, OsASL1, OsCLE402, OsIPT2, OsIPT3, PHN1, PIN1A, PIN1D, PIN1a, PIN1b, PIN1c, PIN1d, PIN2, PLA2, PP2C53, PRR37, Q0D3I7, Q0D8V3, Q0IY07, Q2HWG4, Q2RB59, Q69VE0, Q6EUS5, Q6H4V4, Q6YVX7, Q8H2X8, Q8W0F1, RBOHE, RL9, RSL4, RSL6, RSL7, RSL9, SAPK10, SMOS1, SRL2, WOX3, WOX4, XXT1, YAB3, YAB4, YAB5, YAB7, miR390